Source: MetaCyc pathway diagram

Processes:
1. benzoate + UDP-α-D-glucose => benzoyl-β-D-glucopyranose + UDP
   catalysed by: AtSGT1; UDP-glucose: acyl glucosyltransferase

This is the pathway benzoyl-β-D-glucopyranose biosynthesis

Identifier: PWY-7468
